Sulfur, precipitated (USP)
KEGG drug D00024
Also called: Sulfur, sublimed (USP); Sulfur (JP17); Bensulfoid (TN); Sastid (TN)

[Properties]
* Formula: S
* Exact mass: 31.9721
* Mol weight: 32.065

[Efficacy]
* Antifungal, Scabicide

[Classification]
* Anatomical Therapeutic Chemical (ATC) classification > D DERMATOLOGICALS > D10 ANTI-ACNE PREPARATIONS > D10A ANTI-ACNE PREPARATIONS FOR TOPICAL USE > D10AB Preparations containing sulfur > D10AB02 Sulfur
* Therapeutic category of drugs in Japan > 2  Agents affecting individual organs > 26  Epidermides > 265  Antiparasitic dermatosis agents > 2659  Others
* Classification of Japanese OTC drugs > Agents for integumentary system > 56 Purulent skin remedies
* Classification of Japanese OTC drugs > Agents for integumentary system > 58 Ringworm drugs
* Risk category of Japanese OTC drugs > Third-class OTC drugs > Inorganic and organic chemicals > Sulfur
* Pharmaceutical additives in Japan > Stabilizing agent
* Drugs listed in the Japanese Pharmacopoeia > Chemicals

[Comment]
* Same as: C00087
* Therapeutic category: 2659
* ATC code: D10AB02
* Product: D00024<JP>
* Product (mixture): D04811<JP> D08710<JP>

[Cross-references]
* CAS: 7704-34-9
* PubChem: 7847092
* ChEMBL: CHEMBL2105487
* NIKKAJI: J3.750H
